peptidoglycan cross-bridge biosynthesis III (Enterococcus faecalis)

2 reactions in ModelSEED biochemistry, ordered through shared intermediates.

1. lipid II:glycine glycyltransferase (rxn21625): GlcNAc-(1->4)-MurNAc(oyl-L-Ala-gamma-D-iGln-L-Lys-D-Ala-D-Ala)-diphosphoundecaprenol + Charged-ALA-tRNAs <=> ALA-tRNAs + N-acetylmuramoyl-L-alanyl-D-isoglutaminyl-N6-(L-alanyl)-L-lysyl-D-alanyl-D-alanine-diphosphoundecaprenyl-N-acetylglucosamine. EC 2.3.2.16
2. RXN-11307.c (rxn21623): N-acetylmuramoyl-L-alanyl-D-isoglutaminyl-N6-(L-alanyl)-L-lysyl-D-alanyl-D-alanine-diphosphoundecaprenyl-N-acetylglucosamine + Charged-ALA-tRNAs <=> ALA-tRNAs + UDP-N-acetylmuramoyl-L-alanyl-D-isglutaminyl-N6-(L-alanyl-L-alanyl)-L-lysyl-D-alanyl-D-alanine. EC 2.3.2.-

Classes: Peptidoglycan Cross-Bridge Biosynthesis; Cell Wall Biosynthesis; Cell Structure Biosynthesis